Enzyme: platelet-activating factor acetyltransferase
EC 2.3.1.149
Class: Transferases > Acyltransferases > Transferring groups other than aminoacyl groups
Systematic name: 1-alkyl-2-acetyl-sn-glycero-3-phosphocholine:1-organyl-2-lyso-sn-glycero-3-phospholipid acetyltransferase
Also called: PAF acetyltransferase

Reaction
  1-alkyl-2-acetyl-sn-glycero-3-phosphocholine + 1-organyl-2-lyso-sn-glycero-3-phospholipid = 1-alkyl-2-lyso-sn-glycero-3-phosphocholine + 1-organyl-2-acetyl-sn-glycero-3-phospholipid

Reactions in KEGG
  2-Acetyl-1-alkyl-sn-glycero-3-phosphocholine + 1-Organyl-2-lyso-sn-glycero-3-phospholipid <=> 1-Radyl-2-acetyl-sn-glycero-3-phospholipid + 1-Organyl-2-lyso-sn-glycero-3-phosphocholine (R04722)

Substrates
  1-alkyl-2-acetyl-sn-glycero-3-phosphocholine; 1-organyl-2-lyso-sn-glycero-3-phospholipid

Products
  1-alkyl-2-lyso-sn-glycero-3-phosphocholine; 1-organyl-2-acetyl-sn-glycero-3-phospholipid

Comment
  Catalyses the transfer of the acetyl group from 1-alkyl-2-acetyl-sn-glycero-3-phosphocholine (platelet-activating factor) to the sn-2 position of lyso-glycerophospholipids containing ethanolamine, choline, serine, inositol or phosphate groups at the sn-3 position as well as to sphingosine and long-chain fatty alcohols. The organyl group can be alkyl, acyl or alk-1-enyl (sometimes also collectively referred to as 'radyl').

History
  EC 2.3.1.149 created 1999

References
  Lee TC et al. A novel CoA-independent transacetylase produces the ethanolamine plasmalogen and acyl analogs of platelet-activating factor (PAF) with PAF as the acetate donor in HL-60 cells. J Biol Chem 267:19992-20001 (1992) PMID:1400315
